MNXR192683: reaction in the MetaNetX namespace

Reaction: 2,3-O-phytanyl-sn-glycero-1-phosphoserine (MNXM1106785) + 8 NADP(+) (MNXM5) = 8 NADPH (MNXM738702) + 2,3-di-O-geranylgeranyl-sn-glyceroserine (MNXM91060)
Not balanced or not checked.
Compounds:
- 2,3-O-phytanyl-sn-glycero-1-phosphoserine (MNXM1106785; biggM:dpgps)
- NADP(+) (MNXM5; chebi:58349), C21H25N7O17P3, charge -3, SMILES NC(=O)C1=CC=C[N+]([C@@H]2O[C@H](COP(=O)([O-])OP(=O)([O-])OC[C@H]3O[C@@H](N4C=NC5=C4N=CN=C5N)[C@H](OP(=O)([O-])[O-])[C@@H]3O)[C@@H](O)[C@H]2O)=C1
- NADPH (MNXM738702; chebi:57783), C21H26N7O17P3, charge -4, SMILES NC(=O)C1=CN([C@@H]2O[C@H](COP(=O)([O-])OP(=O)([O-])OC[C@H]3O[C@@H](N4C=NC5=C4N=CN=C5N)[C@H](OP(=O)([O-])[O-])[C@@H]3O)[C@@H](O)[C@H]2O)C=CC1
- 2,3-di-O-geranylgeranyl-sn-glyceroserine (MNXM91060; biggM:dgggps)

The same reaction in each source database:
- BiGG ATSH: 8 Nicotinamide adenine dinucleotide phosphate + 2,3-O-phytanyl-sn-glycero-1-phosphoserine = 8 H+ + 8 Nicotinamide adenine dinucleotide phosphate - reduced + 2,3-di-O-geranylgeranyl-sn-glyceroserine
